Organism: Escherichia coli O81 (strain ED1a)

Member: Phosphomethylpyrimidine synthase, gene thiC (ECED1_4701), UniProt B7MRC0, EC 4.1.99.17
  5-amino-1-(5-phospho-beta-D-ribosyl)imidazole + S-adenosyl-L-methionine = 4-amino-2-methyl-5-(phosphooxymethyl)pyrimidine + CO + 5'-deoxyadenosine + formate + L-methionine + 3 H(+) [RHEA:24840]
  Cofactors: [4Fe-4S] cluster
  Function: Catalyzes the synthesis of the hydroxymethylpyrimidine phosphate (HMP-P) moiety of thiamine from aminoimidazole ribotide (AIR) in a radical S-adenosyl-L-methionine (SAM)-dependent reaction.
  Evidence for the pathway: by sequence model
Member: Thiazole synthase, gene thiG (ECED1_4697), UniProt B7N2J2, EC 2.8.1.10
  [ThiS sulfur-carrier protein]-C-terminal-Gly-aminoethanethioate + 2-iminoacetate + 1-deoxy-D-xylulose 5-phosphate = [ThiS sulfur-carrier protein]-C-terminal Gly-Gly + 2-[(2R,5Z)-2-carboxy-4-methylthiazol-5(2H)-ylidene]ethyl phosphate + 2 H2O + H(+) [RHEA:26297]
  Location: Cytoplasm
  Evidence for the pathway: by sequence model
Member: tRNA sulfurtransferase, gene thiI (ECED1_0446), UniProt B7MQD8, EC 2.8.1.4
  [ThiI sulfur-carrier protein]-S-sulfanyl-L-cysteine + a uridine in tRNA + 2 reduced [2Fe-2S]-[ferredoxin] + ATP + H(+) = [ThiI sulfur-carrier protein]-L-cysteine + a 4-thiouridine in tRNA + 2 oxidized [2Fe-2S]-[ferredoxin] + AMP + diphosphate [RHEA:24176]
  [ThiS sulfur-carrier protein]-C-terminal Gly-Gly-AMP + S-sulfanyl-L-cysteinyl-[cysteine desulfurase] + AH2 = [ThiS sulfur-carrier protein]-C-terminal-Gly-aminoethanethioate + L-cysteinyl-[cysteine desulfurase] + A + AMP + 2 H(+) [RHEA:43340]
  Location: Cytoplasm
  Function: Catalyzes the ATP-dependent transfer of a sulfur to tRNA to produce 4-thiouridine in position 8 of tRNAs, which functions as a near-UV photosensor. Also catalyzes the transfer of sulfur to the sulfur carrier protein ThiS, forming ThiS-thiocarboxylate. This is a step in the synthesis of thiazole, in the thiamine biosynthesis pathway. The sulfur is donated as persulfide by IscS.
  Evidence for the pathway: by sequence model

Sub-pathway: 4-methyl-5-(2-phosphoethyl)-thiazole from 5-(2-hydroxyethyl)-4-methylthiazole
Step 1 of 1: Hydroxyethylthiazole kinase, gene thiM (ECED1_2460), UniProt B7MWQ4, EC 2.7.1.50
  5-(2-hydroxyethyl)-4-methylthiazole + ATP = 4-methyl-5-(2-phosphooxyethyl)-thiazole + ADP + H(+) [RHEA:24212]
  Cofactors: Mg(2+)
  Function: Catalyzes the phosphorylation of the hydroxyl group of 4-methyl-5-beta-hydroxyethylthiazole (THZ).
  Evidence for the pathway: by sequence model

Sub-pathway: thiamine phosphate from thiamine
Step 1 of 1: Thiamine kinase, gene thiK (ECED1_1249), UniProt B7MTN6, EC 2.7.1.89
  thiamine + ATP => thiamine phosphate + ADP + H(+) [RHEA:12012]
  Function: Catalyzes the ATP-dependent phosphorylation of thiamine to thiamine phosphate. Is involved in thiamine salvage.
  Evidence for the pathway: by sequence model

Pathway: thiamine diphosphate biosynthesis (cofactor biosynthesis) in Escherichia coli O81 (strain ED1a).
